Reaction catalysed:
- 7,8-dihydroneopterin 3'-triphosphate = 6-pyruvoyl-5,6,7,8-tetrahydropterin + triphosphate + H(+)
Rhea reactions: 7,8-dihydroneopterin 3'-triphosphate = 6-pyruvoyl-5,6,7,8-tetrahydropterin + triphosphate + H(+) (RHEA:22048)
Cofactors recorded on its proteins: Zn(2+) (9)
Pathways recorded on its proteins:
- Cofactor biosynthesis; tetrahydrobiopterin biosynthesis; tetrahydrobiopterin from 7,8-dihydroneopterin triphosphate (9)

Swiss-Prot proteins (9 in 9 organisms):
- Caenorhabditis elegans: ptps-1 (O02058)
- Dictyostelium discoideum (Social amoeba): ptsA (Q1ZXI0)
- Drosophila melanogaster (Fruit fly): pr (P48611)
- Homo sapiens (Human): PTS (Q03393)
- Mus musculus (Mouse): Pts (Q9R1Z7)
- Poecilia reticulata (Guppy) (Acanthophacelus reticulatus): pts (Q90W95)
- Pongo abelii (Sumatran orangutan) (Pongo pygmaeus abelii): PTS (Q5REZ5)
- Rattus norvegicus (Rat): Pts (P27213)
- Salmo salar (Atlantic salmon): pts (P80081)

This is EC 4.2.3.12, 6-pyruvoyltetrahydropterin synthase.
Other names: 6-pyruvoyl tetrahydrobiopterin synthase; PTPS
Class: Lyases (EC 4.-.-.-) > Carbon-oxygen lyases (EC 4.2.-.-) > Acting on phosphates (EC 4.2.3.-)
Comments:
- Catalyzes triphosphate elimination and an intramolecular redox reaction.
- The product is 6-pyruvoyltetrahydrobiopterin.
- Involved in the de novo synthesis of tetrahydrobiopterin from GTP, with the other enzymes involved being EC 1.1.1.153 and EC 3.5.4.16.
- Formerly EC 4.6.1.10.
